Organism: Mus musculus

Receptors in cell-cell communication lists:
- Cd44 (CD44 antigen): listed by CellChatDB v2; COLLAGEN signalling; ecm-receptor; KEGG: mmu04512
- Gp6 (Platelet glycoprotein VI): listed by CellChatDB v2; COLLAGEN signalling; ecm-receptor; KEGG: mmu04512
- Itga1+Itgb1: listed by CellChatDB v2; COLLAGEN signalling; ecm-receptor; KEGG: mmu04512
- Itga10+Itgb1: listed by CellChatDB v2; COLLAGEN signalling; ecm-receptor; KEGG: mmu04512
- Itga11+Itgb1: listed by CellChatDB v2; COLLAGEN signalling; ecm-receptor; KEGG: mmu04512
- Itga2+Itgb1: listed by CellChatDB v2; COLLAGEN signalling; ecm-receptor; KEGG: mmu04512
- Itga3+Itgb1: listed by CellChatDB v2; COLLAGEN signalling; ecm-receptor; KEGG: mmu04512
- Itga9+Itgb1: listed by CellChatDB v2; COLLAGEN signalling; ecm-receptor; KEGG: mmu04512
- Itgav+Itgb8: listed by CellChatDB v2; COLLAGEN signalling; ecm-receptor; KEGG: mmu04512
- Sdc1 (Syndecan-1): listed by CellChatDB v2; COLLAGEN signalling; ecm-receptor; KEGG: mmu04512
- Sdc4 (Syndecan-4): listed by CellChatDB v2; COLLAGEN signalling; ecm-receptor; KEGG: mmu04512

Ligand: Col6a4
Protein name: Collagen alpha-4(VI) chain